Regulated entity: PTPN18
Type: protein
Organism: Homo sapiens
Identifier: Q99952
Protein name: Tyrosine-protein phosphatase non-receptor type 18

Curated causal relations that act on it:
- PSTPIP1 (Proline-serine-threonine phosphatase-interacting protein 1) up-regulates the activity of PTPN18 by binding.
  Evidence (PMID 9422760; Chlorocebus aethiops, COS cell): These data confirm the importance of these residues to the binding interaction, and they suggest that much of the COOH-terminal region of PTP HSCF may be required for highest affinity binding to PST PIP. Because this protein-protein interaction appears to be required for the dephosphorylation of PST PIP phosphotyrosines (20), it may be a potentially important new mechanism for the regulation of the cytoskeleton.